Reaction: D-tagaturonate 3-epimerase
KEGG reaction R11624

Equation:
D-Tagaturonate <=> D-Fructuronate

Compounds:
* D-Tagaturonate (C00558, C6H10O7)
* D-Fructuronate (C00905, C6H10O7)

Substrate-product pairs:
* D-Tagaturonate / D-Fructuronate (RC00289)

Pathways:
* Pentose and glucuronate interconversions (map00040)
* Metabolic pathways (map01100)
* Microbial metabolism in diverse environments (map01120)

Enzymes:
* tagaturonate epimerase (EC 5.1.2.7)

Orthologs:
* tagaturonate epimerase (uxaE, K21619)

Cross-references:
* RHEA: 51659
